N-11-cis-retinylidenephosphatidylethanolamine (cpd39372) in ModelSEED biochemistry

formula C27H38NO8PR2, charge 0; SMILES *C(=O)OC[C@H](COP(=O)([O-])OCC\[NH+]=C/C=C(C)/C=C\C=C(C)\C=C\C1=C(C)CCCC1(C)C)OC(*)=O

ChEBI 167887

Formed in:
- H2O [inside] + ATP [inside] + N-11-cis-retinylidenephosphatidylethanolamine [outside] => ADP [inside] + Phosphate [inside] + H+ [inside] + N-11-cis-retinylidenephosphatidylethanolamine [inside] (rxn56260)